Reaction: H+ + NADPH + 5beta-Androstane-17beta-ol-3-one <-> NADP+ + Androstanediol (SABIO-RK)

Bos taurus: prostaglandin-F synthase (EC 1.1.1.188), AKR1C3 (P52897). Source: Purification and characterization of prostaglandin F synthase from bovine liver (PMID 1605628).
  H+ + 5beta-Androstane-17beta-ol-3-one + NADPH => NADP+ + Androstanediol; tissue liver; rate law Michaelis-Menten; pH 6.5, 37 °C; concentration(5beta-Androstane-17beta-ol-3-one) 0 to 5e-05 M, concentration(NADPH) 0.0005 M, Vmax 2.167e-06 mol s^-1 g^-1, Km(5beta-Androstane-17beta-ol-3-one) 1.75e-05 M
  NADPH + 5beta-Androstane-17beta-ol-3-one + H+ => NADP+ + Androstanediol; tissue liver; rate law Michaelis-Menten; pH 6.5, 37 °C; concentration(5beta-Androstane-17beta-ol-3-one) 5e-05 M, Km(NADPH) 8e-06 M, Vmax 0.002333 mol s^-1 g^-1
Homo sapiens: 3alpha-hydroxysteroid dehydrogenase (A-specific) (EC 1.1.1.213), AKR1C2 (P52895). Source: Structural and functional comparison of two human liver dihydrodiol dehydrogenases associated with 3 alpha-hydroxysteroid dehydrogenase activity (PMID 1554355).
  NADPH + H+ + 5beta-Androstane-17beta-ol-3-one => NADP+ + Androstanediol; tissue liver; rate law Michaelis-Menten; pH 7.4, 25 °C; kcat 0.0001667 s^-1, concentration(5beta-Androstane-17beta-ol-3-one) 5e-06 M, concentration(NADPH) 0.0001 M
Homo sapiens: 3alpha-hydroxysteroid dehydrogenase (B-specific) (EC 1.1.1.50), AKR1C4 (P17516). Source: Structural and functional comparison of two human liver dihydrodiol dehydrogenases associated with 3 alpha-hydroxysteroid dehydrogenase activity (PMID 1554355).
  NADPH + 5beta-Androstane-17beta-ol-3-one + H+ => Androstanediol + NADP+; tissue liver; rate law Michaelis-Menten; pH 7.4, 25 °C; concentration(NADPH) 0.0001 M, kcat 0.01667 s^-1, concentration(5beta-Androstane-17beta-ol-3-one) 5e-06 M